Caption: Human (left) and yeast (right) metabolic pathways were deduced from the function of the proteins compiled in the MitoProteome Dataset [] and present in the yeast proteomics set [], respectively. In order to facilitate the comparison of both metabolic pathways, pathways shared by the two species are depicted in the middle region of the figure, pathways at the extremes of the dashed lines are exclusive for human (left) or yeast (right) mitochondria. Color codes indicate whether the pathway was likely present in the proto-mitochondrion (blue) or has a different origin (red). Only those pathways with two or more consecutive steps are depicted. Symbols are as in . All proteins are nuclear-encoded except for nad1–6 subunits of Complex I in human; the atp9 subunit of Complex V in yeast; and the Cob subunit in Complex III, cox1–3 subunits of Complex IV, and the atp6 and atp8 subunits from Complex V in both species.
Paper: From Endosymbiont to Host-Controlled Organelle: The Hijacking of Mitochondrial Protein Synthesis and Metabolism . Toni Gabaldón, et al. PLoS Comput Biol. 2007 Nov;3(11):e219. PMC2062474, F3
Pathway figure: From Endosymbiont to Host-Controlled Organelle: The Hijacking of Mitochondrial Protein Synthesis and Metabolism
